EC 3.2.1.3: glucan 1,4-alpha-glucosidase (BRENDA) (part 13 of 16)

Protein in Aspergillus tritici: A0A1S6XZP1 (isolated from environmental samples collected in the suburbs of Wuzhou City (Guangxi Zhuang Autonomous Region,China) from decaying foods, rotten agriculture crops and nonfood plant tissues, and soils) [Xian 2018]
Reaction and mechanism in Aspergillus tritici: (alpha-D-glucopyranosyl-(1-4))n-alpha-D-glucopyranose + H2O = (alpha-D-glucopyranosyl-(1-4))n-1-alpha-D-glucopyranose + beta-D-glucopyranose (the enzyme from Aspergillus tritici strain WZ99 degrades alpha-1,4 glucoside linkages faster than alpha-1,6 glucoside linkages) [Xian 2018]
Natural substrates and products in Aspergillus tritici: starch + H2O -> ? [Xian 2018]
Substrates and products in Aspergillus tritici: amylopectin + H2O -> ? [Xian 2018]; amylose + H2O -> ? [Xian 2018]; the strain WZ99 glucoamylase shows a substrate bias of soluble starch > pullulan > cycledextrin. The enzyme degrades alpha-1,4 glucoside linkages faster than alpha-1,6 glucoside linkages [Xian 2018]; pullulan + H2O -> ? (low activity) [Xian 2018]; starch + H2O -> ? (standard assay substrate is soluble corn starch. Highest specific activity toward soluble wheat starch and lowest specific activity toward soluble potato starch) [Xian 2018]
Metals and ions in Aspergillus tritici: Co2+ (activates at 1-10 mM) [Xian 2018]; Fe2+ (activates at 1-5 mM, inhibits at 10 mM) [Xian 2018]; Fe3+ (activates at 1-5 mM, inhibits at 10 mM) [Xian 2018]; Mn2+ (activates at 1-10 mM) [Xian 2018]
Activators (+) in Aspergillus tritici: EDTA and Na2EDTA do not affect the enzyme activity [Xian 2018]
Inhibitors (-) in Aspergillus tritici: Fe2+ (activates at 1-5 mM, inhibits at 10 mM) [Xian 2018]; Fe3+ (activates at 1-5 mM, inhibits at 10 mM) [Xian 2018]; EDTA and Na2EDTA do not affect the enzyme activity [Xian 2018]
KM in Aspergillus tritici: Michaelis-Menten kinetics, Km and Vmax of the glucoamylase are calculated as 15.02 g/l and 81.13 U/mg, pH 5.0, 45°C [Xian 2018]
kcat in Aspergillus tritici: 67.15 s-1 for starch (pH 5.0, 45°C) [Xian 2018]
kcat/KM in Aspergillus tritici: Kcat/Km value is calculated as 4.47 l/g/s [Xian 2018]
Specific activity in Aspergillus tritici: 18.73 µmol/min/mg (substrate pullalan, pH 5.0, 45°C) [Xian 2018]; 30.14 µmol/min/mg (substrate soluble potato starch, pH 5.0, 45°C) [Xian 2018]; 34.3 µmol/min/mg (substrate amylose, pH 5.0, 45°C) [Xian 2018]; 36.73 µmol/min/mg (substrate amylopectin, pH 5.0, 45°C) [Xian 2018]; 39.64 µmol/min/mg (substrate soluble wheat starch, pH 5.0, 45°C) [Xian 2018]
Function in Aspergillus tritici: evolution (the glucoamylase contains a catalytic domain belonging to glycosyl hydrolase family 15, GH15) [Xian 2018]
Localisation in Aspergillus tritici: extracellular [Xian 2018]
Subunits in Aspergillus tritici: x * 51000, extracellular enzyme, SDS-PAGE [Xian 2018]
pH optimum in Aspergillus tritici: 4.5-5 [Xian 2018]
pH range in Aspergillus tritici: 3.5-10.5 (85% of maximal activity at pH 4.0-10.0, and 70% of maximal activity at pH 3.5 and 75% at pH 10.5, respectively) [Xian 2018]
Temperature optimum in Aspergillus tritici: 45 °C [Xian 2018]
Temperature range in Aspergillus tritici: 30-55 °C (over 50% of maximal activity at 30-55°C) [Xian 2018]
pH stability in Aspergillus tritici: 4.5-10 (purified extracellular enzyme, 4°C, stable at) [Xian 2018]
Thermal stability in Aspergillus tritici: 40 °C (purified extracellular enzyme, pH 5.0, 1 h, stable up to) [Xian 2018]; 50 °C (purified extracellular enzyme, pH 5.0, 1 h, loss of 50% activity) [Xian 2018]; 60 °C (purified extracellular enzyme, pH 5.0, 1 h, inactivation) [Xian 2018]
Cloning in Aspergillus tritici: DNA and amino acid sequence determination and analysis, sequence comparisons [Xian 2018]
Purification in Aspergillus tritici: native extracellular enzyme 53.64fold by ammonium sulfate fractionation, hydrophobic interaction chromatography, ion exchange chromatography, and native PAGE [Xian 2018]
Names used in Aspergillus tritici: AtriGA15A [Xian 2018]; glucoamylase [Xian 2018]

Protein in Lentinula edodes: studied in [Wong 2005, Wong 2007]
Natural substrates and products in Lentinula edodes: starch + H2O -> D-glucose + ? [Wong 2007]
Substrates and products in Lentinula edodes: amylopectin + H2O -> amylopectin + beta-D-glucose (preferred substrate) [Wong 2005]; amylose + H2O -> amylose + beta-D-glucose (low activity) [Wong 2005]; soluble starch + H2O -> beta-D-glucose + ? [Wong 2005]; soluble starch + H2O -> beta-D-glucose + soluble starch [Wong 2005]; starch + H2O -> starch + beta-D-glucose (16times and 29times higher activity with soluble starch compared to wheat or corn starch granules, respectively) [Wong 2005]; starch + H2O -> D-glucose + ? (soluble corn and wheat starch granules) [Wong 2007]
Metals and ions in Lentinula edodes: Mn2+ (45% activation the recombinant enzyme) [Wong 2005]; no effect on the recombinant enzyme by Li+, Zn2+, Mg2+, Cu+, Ca2+, and EDTA [Wong 2005]; Ca2+ (bound Ca2+ in the enzyme molecule is essential at 50°C) [Wong 2007]
Inhibitors (-) in Lentinula edodes: D-galactose (22% inhibition, recombinant enzyme) [Wong 2005]; D-glucosamine (68% inhibition, recombinant enzyme) [Wong 2005]; D-glucose (44% inhibition, recombinant enzyme) [Wong 2005]; D-xylose (64% inhibition, recombinant enzyme) [Wong 2005]; Cu2+ (53% inhibition at 10 mM) [Wong 2007]; EDTA (slight inhibition) [Wong 2007]; Fe2+ (29% inhibition at 10 mM) [Wong 2007]; Mg2+ (slight inhibition) [Wong 2007]
KM in Lentinula edodes: 3 mM for soluble starch (pH 5.3, 40°C, recombinant enzyme) [Wong 2005]
kcat in Lentinula edodes: 4833 s-1 for soluble starch (pH 5.3, 40°C, recombinant enzyme) [Wong 2005]
Post-translational modification in Lentinula edodes: glycoprotein (2.4% carbohydrate content, recombinant enzyme) [Wong 2005]; proteolytic modification (cleavage of signal peptide of the recombinant enzyme expressed in Saccharomyces cerevisiae) [Wong 2005]
Variants in Lentinula edodes: co-expressed recombinant barley alpha-amylase 1 mutant and recombinant GLA synergistically enhanced the rate of hydrolysis by about 3fold for corn and wheat starch granules, compared to the sum of the individual activities, exo-endo synergism, reaction ratios, overview [Wong 2007]
pH optimum in Lentinula edodes: 4.6 (recombinant enzyme) [Wong 2005]; 4.6 [Wong 2007]
Temperature optimum in Lentinula edodes: 50 °C (recombinant enzyme) [Wong 2005]; 50 °C [Wong 2007]
Temperature range in Lentinula edodes: 25-50 °C [Wong 2007]
pH stability in Lentinula edodes: 3.4-6.4 (stability range, recombinant enzyme) [Wong 2005]
Thermal stability in Lentinula edodes: 50 °C (stable up to, recombinant enzyme) [Wong 2005]; 50 °C (recombinant enzyme, stable up to, stability is enhanced by Ca2+) [Wong 2007]
Stability in Lentinula edodes: the recombinant enzyme stability is enhanced by 27% by Ca2+ at 0.1 mM [Wong 2007]
Cloning in Lentinula edodes: expression in Saccharomyces cerevisiae, secretion of functional enzyme to the medium from recombinant cells [Wong 2005]; expression in Saccharomyces cerevisiae using the yeast phosphoglycerate kinase gene promoter with the original vector signal sequence eliminated, co-expression with a barley alpha-amylase 1 mutant with constitutive secretion in active forms [Wong 2007]
Purification in Lentinula edodes: recombinant enzyme to homogeneity from Saccharomyces cerevisiae cell culture medium, by ammonium sulfate fractionation, and anion exchange and affinity chromatography [Wong 2005]
Names used in Lentinula edodes: GLA [Wong 2005, Wong 2007]; glucoamylase [Wong 2005, Wong 2007]

Protein in Aspergillus niveus: studied in [da Silva 2009]
Substrates and products in Aspergillus niveus: starch + H2O -> D-glucose + ? [da Silva 2009]
Metals and ions in Aspergillus niveus: BaCl2 (1 mM) [da Silva 2009]; CaCl2 (1 mM) [da Silva 2009]; CoCl2 (1 mM) [da Silva 2009]; CuCl2 (1 mM) [da Silva 2009]; KCl (1 mM) [da Silva 2009]; KH2PO4 (1 mM) [da Silva 2009]; MgCl2 (1 mM) [da Silva 2009]; MnCl2 (1 mM) [da Silva 2009]; NaBr (1 mM) [da Silva 2009]; NaCl (1 mM) [da Silva 2009]; NaH2PO4 (1 mM) [da Silva 2009]; NH4Cl (1 mM) [da Silva 2009]; NH4F (1 mM) [da Silva 2009]; ZnCl2 (1 mM) [da Silva 2009]
Activators (+) in Aspergillus niveus: beta-mercaptoethanol (1 mM) [da Silva 2009]; EDTA (1 mM) [da Silva 2009]
Inhibitors (-) in Aspergillus niveus: Ag+ (21% inhibition of enzyme activity) [da Silva 2009]; Fe2+ (5% inhibition of enzyme activity) [da Silva 2009]
KM in Aspergillus niveus: for starch (0.32 mg/ml) [da Silva 2009]
kcat in Aspergillus niveus: 14.2 s-1 for starch [da Silva 2009]
kcat/KM in Aspergillus niveus: for starch (44.4 ml/sec*mg) [da Silva 2009]
Specific activity in Aspergillus niveus: 600 µmol/min/mg (after purification) [da Silva 2009]
Molecular weight in Aspergillus niveus: 76000 Da (Bio-Sil-Sec-400 gel filtration) [da Silva 2009]; 77000 Da (SDS-PAGE) [da Silva 2009]
pH range in Aspergillus niveus: 5-5.5 [da Silva 2009]
Temperature optimum in Aspergillus niveus: 65 °C [da Silva 2009]
pI in Aspergillus niveus: 3.8 [da Silva 2009]
pH stability in Aspergillus niveus: 4-9.5 (enzyme remains stable for at least 2 h) [da Silva 2009]
Thermal stability in Aspergillus niveus: 60 °C (100% enzyme activity after 240 min at 60°C) [da Silva 2009]
Organic solvents in Aspergillus niveus: Acetone (10%, enzyme remains competely active) [da Silva 2009]; Ethanol (10%, enzyme maintains high activtiy) [da Silva 2009]; isopropanol (10%, enzyme maintains high activity) [da Silva 2009]; Methanol (10%, enzyme remains completely active) [da Silva 2009]
Purification in Aspergillus niveus: 2.53fold by DEAE-Fractogel and Concanacalin A-Sepharose chromatography [da Silva 2009]
Names used in Aspergillus niveus: 1,4-alpha-D-glucan-glucohydrolase [da Silva 2009]; glucoamylase [da Silva 2009]

Protein in Meretrix lusoria: studied in [Tsao 2004]
Substrates and products in Meretrix lusoria: amylopectin + H2O -> amylopectin + beta-D-glucose (exoglycosidic hydrolysis of terminal glucose, best substrate) [Tsao 2004]; amylose + H2O -> amylose + beta-D-glucose (exoglycosidic hydrolysis of terminal glucose) [Tsao 2004]; glycogen + H2O -> glycogen + beta-D-glucose (exoglycosidic hydrolysis of terminal glucose) [Tsao 2004]; maltopentaose + H2O -> maltotetraose + beta-D-glucose (exoglycosidic hydrolysis of terminal glucose) [Tsao 2004]; maltotetraose + H2O -> maltotriose + beta-D-glucose (exoglycosidic hydrolysis of terminal glucose) [Tsao 2004]; maltotriose + H2O -> maltose + beta-D-glucose (exoglycosidic hydrolysis of terminal glucose) [Tsao 2004]; no activity with cyclodextrins and laminarin [Tsao 2004]; pullulan + H2O -> pullulan + beta-D-glucose (exoglycosidic hydrolysis of terminal glucose) [Tsao 2004]; starch + H2O -> starch + beta-D-glucose (exoglycosidic hydrolysis of terminal glucose, high activity) [Tsao 2004]
Metals and ions in Meretrix lusoria: Mn2+ (activates) [Tsao 2004]; no requirement for Ca2+, the enzyme is not affected by K+, and Mg2+ [Tsao 2004]; Na+ (activates) [Tsao 2004]
Inhibitors (-) in Meretrix lusoria: Al3+ [Tsao 2004]; Ba2+ (slight inhibition) [Tsao 2004]; Cd2+ (complete inhibition) [Tsao 2004]; Co2+ [Tsao 2004]; Cu2+ (strong inhibition) [Tsao 2004]; EDTA (strong inhibition) [Tsao 2004]; Fe3+ (complete inhibition) [Tsao 2004]; Hg2+ (complete inhibition) [Tsao 2004]; iodoacetamide and urea are poor inhibitors [Tsao 2004]; NEM (slight inhibition) [Tsao 2004]; Ni2+ (strong inhibition) [Tsao 2004]; PMSF (slight inhibition) [Tsao 2004]; Sr2+ (slight inhibition) [Tsao 2004]; Zn2+ (strong inhibition) [Tsao 2004]
Specific activity in Meretrix lusoria: 46.8 µmol/min/mg (purified enzyme) [Tsao 2004]
Source tissue in Meretrix lusoria: viscus [Tsao 2004]
Subunits in Meretrix lusoria: x * 100000, SDS-PAGE [Tsao 2004]
Molecular weight in Meretrix lusoria: 100000 Da (x * 100000, SDS-PAGE) [Tsao 2004]
pH optimum in Meretrix lusoria: 7.5 [Tsao 2004]
Temperature optimum in Meretrix lusoria: 50 °C [Tsao 2004]
Thermal stability in Meretrix lusoria: 40 °C (stable up to) [Tsao 2004]
Purification in Meretrix lusoria: native enzyme 18fold from viscus, by ammonium sulfate fractionation, alternating gel filtration and ion exchange chromatography steps, to homogeneity [Tsao 2004]
Names used in Meretrix lusoria: exo-amylase [Tsao 2004]; gamma-amylase [Tsao 2004]

Protein in Camelus dromedarius: studied in [Mohamed 2005]
Substrates and products in Camelus dromedarius: alpha-cyclodextrin + H2O -> alpha-cyclodextrin + beta-D-glucose [Mohamed 2005]; amylopectin + H2O -> amylopectin + beta-D-glucose [Mohamed 2005]; dextrin + H2O -> dextrin + beta-D-glucose [Mohamed 2005]; glycogen + H2O -> glycogen + beta-D-glucose [Mohamed 2005]; substrate specificity overview [Mohamed 2005]; pectin + H2O -> pectin + beta-D-glucose [Mohamed 2005]; starch + H2O -> starch + beta-D-glucose (soluble potato starch) [Mohamed 2005]; xylan + H2O -> xylan + beta-D-glucose [Mohamed 2005]
Metals and ions in Camelus dromedarius: Ba2+ (65% activation at 1 mM) [Mohamed 2005]; Ca2+ (74% activation at 1 mM) [Mohamed 2005]; Mn2+ (60% activation at 1 mM) [Mohamed 2005]; Ni2+ (11% activation at 1 mM) [Mohamed 2005]
Inhibitors (-) in Camelus dromedarius: 4-chloromercuribenzoate (complete inhibition at 10 mM, 72% inhibition at 1 mM) [Mohamed 2005]; Co2+ (26% inhibition at 1 mM) [Mohamed 2005]; Cu2+ (85% inhibition at 1 mM) [Mohamed 2005]; DTNB (42% inhibition at 10 mM, no inhibition at 1 mM) [Mohamed 2005]; Hg2+ (89% inhibition at 1 mM) [Mohamed 2005]; iodoacetamide (78% inhibition at 10 mM, 40% inhibition at 1 mM) [Mohamed 2005]; no inhibition by PMSF [Mohamed 2005]; Zn2+ (78% inhibition at 1 mM) [Mohamed 2005]
KM in Camelus dromedarius: 10 mM for starch (pH 5.5, 37°C) [Mohamed 2005]
Specific activity in Camelus dromedarius: 1.02 µmol/min/mg (pancreas) [Mohamed 2005]; 16.25 µmol/min/mg (purified enzyme) [Mohamed 2005]
Localisation in Camelus dromedarius: extracellular (the enzyme is secreted by the cells in pancreas to small intestine) [Mohamed 2005]
Source tissue in Camelus dromedarius: pancreas [Mohamed 2005]
Subunits in Camelus dromedarius: monomer (1 * 58000, SDS-PAGE) [Mohamed 2005]
Molecular weight in Camelus dromedarius: 58000 Da (gel filtration) [Mohamed 2005]
pH optimum in Camelus dromedarius: 5.5 [Mohamed 2005]
Temperature optimum in Camelus dromedarius: 50 °C [Mohamed 2005]
Thermal stability in Camelus dromedarius: 30 °C (stable up to) [Mohamed 2005]; 60 °C (inactivation) [Mohamed 2005]
Purification in Camelus dromedarius: native enzyme 93fold from pancreas to homogeneity by glycogen precipitation, ion exchange chromatography, and gel filtration [Mohamed 2005]
Names used in Camelus dromedarius: glucoamylase [Mohamed 2005]

Protein in Thermothielavioides terrestris: soil-borne thermophilic fungus, synonym, allescheria terrestris [Rey 2003a]; studied in [Rey 2003b]
Natural substrates and products in Thermothielavioides terrestris: maltodextrin + H2O -> beta-D-glucose + ? [Rey 2003a]; maltose + H2O -> beta-D-glucose + D-glucose [Rey 2003a]; maltotriose + 2 H2O -> 3 beta-D-glucose [Rey 2003a]
Substrates and products in Thermothielavioides terrestris: maltose + H2O -> 2 D-glucose [Rey 2003b]; maltotriose + H2O -> 3 D-glucose [Rey 2003b]
KM in Thermothielavioides terrestris: 0.33 mM for maltotriose (20°C, pH 4.0) [Rey 2003a]; 0.33 mM for maltotriose (pH 4.0, 20°C) [Rey 2003b]
kcat in Thermothielavioides terrestris: 91.7 s-1 for maltotriose (20°C, pH 4.0) [Rey 2003a]; 91.7 s-1 for maltotriose (pH 4.0, 20°C) [Rey 2003b]
Specific activity in Thermothielavioides terrestris: 2.8 µmol/min/mg (with maltose) [Rey 2003a]
Localisation in Thermothielavioides terrestris: extracellular [Rey 2003b]
Post-translational modification in Thermothielavioides terrestris: glycoprotein (five potential sites for N-glycosylation) [Rey 2003a]
Subunits in Thermothielavioides terrestris: x * 75000, SDS-PAGE [Rey 2003a]; x * 62000, deduced from nucleotide sequence [Rey 2003a]; x * 75000, SDS-PAGE, recombinant protein, x * 62000, calculated [Rey 2003b]
Molecular weight in Thermothielavioides terrestris: 62000 Da (x * 62000, deduced from nucleotide sequence) [Rey 2003a]; 75000 Da (x * 75000, SDS-PAGE) [Rey 2003a]
pH optimum in Thermothielavioides terrestris: 4 (with maltotriose) [Rey 2003a]; 4 [Rey 2003b]
pH range in Thermothielavioides terrestris: 3-8 (approx. 70% of maximal activity at pH 4.0, approx. 5% of maximal activity at pH 8.0) [Rey 2003a]
Temperature optimum in Thermothielavioides terrestris: 60 °C (with maltotriose) [Rey 2003a]; 60 °C [Rey 2003b]
Thermal stability in Thermothielavioides terrestris: 60 °C (no loss of activity after 30 min) [Rey 2003a]; 70 °C (30-40% loss of activity after 10 min, approx. 90% loss of activity after 40 min, complete loss of activity after 60 min) [Rey 2003a]; 60 °C (stable for 30 min) [Rey 2003b]; 70 °C (30 min, 60-70% residual activity) [Rey 2003b]
Cloning in Thermothielavioides terrestris: expression in Aspergillus oryzae [Rey 2003a, Rey 2003b]
Purification in Thermothielavioides terrestris: recombinant tGA [Rey 2003a]
Names used in Thermothielavioides terrestris: tGA [Rey 2003a]; GlaA [Rey 2003b]

Protein in Arthrobotrys conoides: studied in [Shetty 2016]
Natural substrates and products in Arthrobotrys conoides: starch + H2O -> D-glucose + ? [Shetty 2016]
Substrates and products in Arthrobotrys conoides: amylose + H2O -> D-glucose + ? (best substrate) [Shetty 2016]; the enzyme shows high affinity for the branched polysaccharides. It can digest raw starch [Shetty 2016]; starch + H2O -> D-glucose + ? (soluble and raw starch) [Shetty 2016]
Metals and ions in Arthrobotrys conoides: Ca2+ (23% activation at 4 mM) [Shetty 2016]; Mg2+ and Mn2+ have negligible effect on the enzyme activity [Shetty 2016]
Inhibitors (-) in Arthrobotrys conoides: acarbose (84% inhibition at 0.004 mg/ml, 66% at 0.002 mg/ml) [Shetty 2016]; Cu2+ [Shetty 2016]; diethyl dicarbonate (48% inhibition at 4 mM, 76% at 10 mM) [Shetty 2016]; EDTA (51% inhibition at 2 mM) [Shetty 2016]; Hg2+ (46% inhibition at 0.002 mM) [Shetty 2016]; N-bromosuccinimide (78% inhibition at 0.01 mM) [Shetty 2016]; Pb2+ [Shetty 2016]; Periodate (27% inhibition at 5 mM, 30% at 10 mM, 35% at 15 mM. 34% Glycosyl content of the enzyme is lost at 2.1 mM of periodate) [Shetty 2016]; Rose bengal (48% inhibition at 0.25 mg/ml) [Shetty 2016]; Zn2+ [Shetty 2016]
KM in Arthrobotrys conoides: KM values for amylopectin, glycogen and starch are 0.056, 0.062 and 0.065 mg/ml, respectively [Shetty 2016]
Specific activity in Arthrobotrys conoides: 165.8 µmol/min/mg (purified native enzyme, pH 5.6, 50°C) [Shetty 2016]
Localisation in Arthrobotrys conoides: extracellular [Shetty 2016]
Post-translational modification in Arthrobotrys conoides: glycoprotein (carbohydrate content of the enzyme is 26.3%, 34% glycosyl content is lost at 2.1 mM of periodate) [Shetty 2016]
Subunits in Arthrobotrys conoides: monomer (1 * 83500, native enzyme, SDS-PAGE) [Shetty 2016]
Molecular weight in Arthrobotrys conoides: 87000 Da (native enzyme, gel filtration) [Shetty 2016]
pH optimum in Arthrobotrys conoides: 5.4-5.8 [Shetty 2016]
pH range in Arthrobotrys conoides: 3-8 (activity range, profile overview) [Shetty 2016]
Temperature optimum in Arthrobotrys conoides: 50 °C [Shetty 2016]
pH stability in Arthrobotrys conoides: 4.8-9 (purified native enzyme, stable at) [Shetty 2016]
Thermal stability in Arthrobotrys conoides: 40 °C (purified native enzyme, 30 min, stable) [Shetty 2016]; 45 °C (purified native enzyme, 60 min, 59% activity remaining) [Shetty 2016]
Purification in Arthrobotrys conoides: native enzyme 68.2% by dialysis, gel filtration and anion exchange chromatography, more than 90% of native GA A binds to raw starch [Shetty 2016]
Names used in Arthrobotrys conoides: GA A [Shetty 2016]; glycoamylase [Shetty 2016]

Protein in Mucor rouxianus: studied in [Manjunath 1983]; 2 enzyme forms: glucoamylase I and II [Yamasaki 1977b, Tsuboi 1974]
Substrates and products in Mucor rouxianus: amylopectin + H2O -> D-glucose + ? [Manjunath 1983, Yamasaki 1977b]; amylose + H2O -> glucose + ? [Manjunath 1983]; maltose + H2O -> 2 glucose [Manjunath 1983, Yamasaki 1977b]; maltotriose + H2O -> maltose + glucose [Manjunath 1983, Yamasaki 1977b]; amylose + H2O -> glucose + ? (product: beta-glucose) [Yamasaki 1977b]; glycogen + H2O -> glucose + ? [Yamasaki 1977b]; phenyl alpha-maltoside + H2O -> glucose + phenyl alpha-glucoside [Yamasaki 1977b]
Inhibitors (-) in Mucor rouxianus: Hg2+ [Yamasaki 1977b]; Pb2+ [Yamasaki 1977b]; Tris [Yamasaki 1977b]
KM in Mucor rouxianus: 0.741 mg/ml, hydrolysis of amylopectin with glucoamylase I. 0.667 mg/ml, hydrolysis of amylopectin with glucoamylase II. 0.455 mg/ml. Hydrolysis of amylose with glucoamylase I. 0.286 mg/ml, hydrolysis of amylose with glucoamylase II. 1.11 mg/ml, hydrolysis of glycogen with glucoamylase I. 1.54 mg/ml, hydrolysis of glycogen with glucoamylase II [Yamasaki 1977b]
Source tissue in Mucor rouxianus: cell culture (wheat bran culture) [Yamasaki 1977b]
Post-translational modification in Mucor rouxianus: glycoprotein [Manjunath 1983]; glycoprotein (2.74% neutral sugar) [Yamasaki 1977b]
Subunits in Mucor rouxianus: x * 49000, glucoamylase II, SDS-PAGE [Tsuboi 1974]; x * 59000, glucoamylase I, SDS-PAGE [Tsuboi 1974]
Molecular weight in Mucor rouxianus: 49000 Da (glucoamylase II, approach to equilibrium method) [Manjunath 1983]; 59000 Da (glucoamylase I, approach to equilibrium method) [Manjunath 1983]; 49000 Da (x * 49000, glucoamylase II, SDS-PAGE) [Tsuboi 1974]; 59000 Da (x * 59000, glucoamylase I, SDS-PAGE) [Tsuboi 1974]
pH optimum in Mucor rouxianus: 4.6 (glucoamylase I) [Yamasaki 1977b]; 5 (glucoamylase II) [Yamasaki 1977b]
Temperature optimum in Mucor rouxianus: 55 °C [Yamasaki 1977b]
Temperature range in Mucor rouxianus: 40-60 °C (40°C: about 65% of maximal activity, 60°C: about 50% of maximal activity, glucoamylase II, about 60% of maximal activity, amylase I) [Yamasaki 1977b]
pH stability in Mucor rouxianus: 4-8 (30°C, 24 h, glucoamylase I, stable) [Yamasaki 1977b]; 4-7.5 (30°C, 24 h, glucoamylase II is stable) [Yamasaki 1977b]
Thermal stability in Mucor rouxianus: 50 °C (pH 4.6, 15 min, stable up to) [Yamasaki 1977b]
Crystal structure in Mucor rouxianus: glucoamylase I and II [Tsuboi 1974]
Purification in Mucor rouxianus: glucoamylase I and II [Tsuboi 1974]

Protein in Pseudozyma tsukubaensis: CBS 6389 [De Mot 1985]
Substrates and products in Pseudozyma tsukubaensis: 4-nitrophenyl alpha-D-glucoside + H2O -> 4-nitrophenol + D-glucose (6% of the activity with maltose) [De Mot 1985]; alpha-cyclodextrin + H2O -> glucose + ? (6% of the activity with maltose) [De Mot 1985]; amylopectin + H2O -> D-glucose + ? [De Mot 1985]; amylose + H2O -> glucose + ? [De Mot 1985]; beta-cyclodextrin + H2O -> ? (6% of the activity with maltose) [De Mot 1985]; dextrin + H2O -> ? [De Mot 1985]; glycogen + H2O -> glucose + ? [De Mot 1985]; maltose + H2O -> 2 glucose [De Mot 1985]; maltotriose + H2O -> maltose + glucose [De Mot 1985]; methyl-alpha-D-glucoside + H2O -> methanol + alpha-D-glucose (5% of the activity with maltose) [De Mot 1985]; pullulan + H2O -> ? [De Mot 1985]; sucrose + H2O -> D-glucose + D-fructose [De Mot 1985]
Inhibitors (-) in Pseudozyma tsukubaensis: acarbose (25 ng/ml, 50% inhibition) [De Mot 1985]; alpha-cyclodextrins (10 mM, 3% inhibition) [De Mot 1985]; beta-cyclodextrins (10 mM, 48% inhibition) [De Mot 1985]; Ca2+ [De Mot 1985]; EDTA (10 mM, 16% inhibition) [De Mot 1985]; methyl alpha-D-glucoside (10 mM, 30% inhibition) [De Mot 1985]
Specific activity in Pseudozyma tsukubaensis: 5507 µmol/min/mg [De Mot 1985]
Localisation in Pseudozyma tsukubaensis: extracellular [De Mot 1985]
Post-translational modification in Pseudozyma tsukubaensis: glycoprotein [De Mot 1985]
Subunits in Pseudozyma tsukubaensis: x * 56000, SDS-PAGE [De Mot 1985]
Molecular weight in Pseudozyma tsukubaensis: 56000 Da (x * 56000, SDS-PAGE) [De Mot 1985]
pH optimum in Pseudozyma tsukubaensis: 2.4-4.8 [De Mot 1985]
Temperature optimum in Pseudozyma tsukubaensis: 55 °C [De Mot 1985]
pH stability in Pseudozyma tsukubaensis: 5 (quite stable below) [De Mot 1985]
Thermal stability in Pseudozyma tsukubaensis: 30 °C (30 min, stable) [De Mot 1985]; 50 °C (30 min, 85% loss of activity) [De Mot 1985]; 60 °C (5 min, more than 95% loss of activity) [De Mot 1985]

Protein in Bacillus sp. (in: Bacteria): studied in [Gill 2004]
Reaction and mechanism in Bacillus sp. (in: Bacteria): (alpha-D-glucopyranosyl-(1-4))n-alpha-D-glucopyranose + H2O = (alpha-D-glucopyranosyl-(1-4))n-1-alpha-D-glucopyranose + beta-D-glucopyranose (mode of action) [Gill 2004]
Substrates and products in Bacillus sp. (in: Bacteria): maltose + H2O -> beta-D-glucose + D-glucose (product: product analysis) [Gill 2004]; starch + H2O -> starch + beta-D-glucose (product: product analysis) [Gill 2004]
Metals and ions in Bacillus sp. (in: Bacteria): Co2+ (activates) [Gill 2004]; Fe2+ (activates) [Gill 2004]; Mg2+ (activates) [Gill 2004]
Inhibitors (-) in Bacillus sp. (in: Bacteria): Ca2+ (60% inhibition) [Gill 2004]; Cu2+ (complete inhibition) [Gill 2004]; Hg2+ (complete inhibition) [Gill 2004]; K+ (complete inhibition) [Gill 2004]
Specific activity in Bacillus sp. (in: Bacteria): 34 µmol/min/mg (partially purified enzyme) [Gill 2004]
Source tissue in Bacillus sp. (in: Bacteria): maximal enzyme expression at 65°C and pH 7.0 [Gill 2004]
pH optimum in Bacillus sp. (in: Bacteria): 5 [Gill 2004]
pH range in Bacillus sp. (in: Bacteria): 4-8 [Gill 2004]
Temperature optimum in Bacillus sp. (in: Bacteria): 70 °C (at pH 5.0) [Gill 2004]; 80 °C (at pH 7.0) [Gill 2004]
Temperature range in Bacillus sp. (in: Bacteria): 30-90 °C [Gill 2004]
pH stability in Bacillus sp. (in: Bacteria): stability profile [Gill 2004]; 3-10 (maximally stable at pH 7.0) [Gill 2004]
Thermal stability in Bacillus sp. (in: Bacteria): stability profile [Gill 2004]; 60 °C (pH 7.0, half-life is 13 h) [Gill 2004]; 65 °C (pH 7.0, half-life is 8 h) [Gill 2004]; 70 °C (pH 7.0, half-life is 40 min) [Gill 2004]; 80 °C (stable up to for 30 min at pH 7.0, loss of 40% activity at pH 5.0) [Gill 2004]; 100 °C (36% remaining activity after 10 min at pH 7.0, loss of 89% activity at pH 5.0) [Gill 2004]
Purification in Bacillus sp. (in: Bacteria): native enzyme partially 10.2fold by ammonium sulfate fractionation, gel filtration, and ion exchange chromatography [Gill 2004]
Names used in Bacillus sp. (in: Bacteria): GA [Gill 2004]; glucoamylase [Gill 2004]

Protein in Aspergillus japonicus: originally isolated from soil [Pasin 2017]
Substrates and products in Aspergillus japonicus: 4-nitrophenyl D-glucopyranoside + H2O -> 4-nitrophenol + D-glucopyranose [Pasin 2017]; amylopectin + H2O -> D-glucose + ? (best substrate) [Pasin 2017]; amylose + H2O -> ? [Pasin 2017]; maltose + H2O -> ? [Pasin 2017]; starch + H2O -> ? (corn starch, potato starch, hydrolyzed potato starch, and rice starch) [Pasin 2017]
Metals and ions in Aspergillus japonicus: Mn2+ (activates 51% and 65% at 5 mM and 10 mM, respectively, inhibitory at above 15 mM) [Pasin 2017]; Pb2+ (activates) [Pasin 2017]
Activators (+) in Aspergillus japonicus: EDTA (causes a slight activation of 12% at 5 mM) [Pasin 2017]
Inhibitors (-) in Aspergillus japonicus: Mn2+ (activates 51% and 65% at 5 mM and 10 mM, respectively, inhibitory at above 15 mM) [Pasin 2017]
KM in Aspergillus japonicus: Michaelis-Menten and Lineweaver-Burk kinetics [Pasin 2017]
Specific activity in Aspergillus japonicus: 301.77 µmol/min/mg (purified native extracellular enzyme, pH 5.0, 65°C) [Pasin 2017]
Function in Aspergillus japonicus: evolution (the enzyme belongs to the superfamily of CBM 20, phylogenetic tree) [Pasin 2017]
Localisation in Aspergillus japonicus: extracellular (the enzyme is secreted) [Pasin 2017]
Source tissue in Aspergillus japonicus: mycelium (the fungus is cultivated in Khanna medium, pH 5.5, for 4 days, at 25°C, in static condition, supplemented with potato starch and maltose in different concentrations, effects on Aspergillus japonicus cultivation, overview) [Pasin 2017]
Post-translational modification in Aspergillus japonicus: glycoprotein (the glycoprotein composition is estimated as 15% for the crude enzyme and 5.5% for the purified glucoamylase) [Pasin 2017]
Subunits in Aspergillus japonicus: monomer (1 * 72000, SDS-PAGE) [Pasin 2017]
Molecular weight in Aspergillus japonicus: 72000 Da (native enzyme, native PAGE) [Pasin 2017]
pH optimum in Aspergillus japonicus: 5 [Pasin 2017]
pH range in Aspergillus japonicus: 4-6.5 (over 50% of maximal activity within this range, profile overview) [Pasin 2017]
Temperature optimum in Aspergillus japonicus: 65 °C [Pasin 2017]
Temperature range in Aspergillus japonicus: 30-80 °C (at temperatures between 55°C and 65°C the glucoamylase retains 95-100% of its activity, at 70°C over 75% of the activity remains, 23% at 80°C) [Pasin 2017]
pH stability in Aspergillus japonicus: 3-7 (purified native enzyme, stable at) [Pasin 2017]
Thermal stability in Aspergillus japonicus: 45 °C (purified native enzyme, after 90 min about 95% of activity is remaining, after 300 min 20% activity remains) [Pasin 2017]; 50 °C (purified native enzyme, 1 h, stable, 50% activity remaining after 2 h) [Pasin 2017]
Purification in Aspergillus japonicus: extracellular enzyme 1.32fold from crude cell extract by anion exchange chromatography and dialysis [Pasin 2017]
Application in Aspergillus japonicus: industry (biotechnological applications of this glucoamylase from Aspergillus japonicus in the recycling and deinking process by the paper industries. Glucoamylases are used in food, pharmaceutical and textile industries) [Pasin 2017]; paper production (biotechnological applications of this glucoamylase from Aspergillus japonicus in the recycling and deinking process by the paper industries) [Pasin 2017]
Names used in Aspergillus japonicus: glucoamylase [Pasin 2017]

References:
[De Mot 1985] De Mot, R.; van Oudendijck, E.; Verachtert, H. Purification and characterization of an extracellular glucoamylase from the yeast Candida tsukubaensis CBS 6389 (1985), Antonie van Leeuwenhoek, 51, 275-287.
[Manjunath 1983] Manjunath, P.; Shenoy, B.C.; Raghavendra Roa, M.R. Fungal glucoamylases (1983), J. Appl. Biochem., 5, 235-260.
[Yamasaki 1977b] Yamasaki, Y.; Tsuboi, A.; Suzuki, Y. Two forms of glucoamylase from Mucor rouxianus. II. Properties of the two glucoamylases (1977), Agric. Biol. Chem., 41, 2139-2148.
[Tsuboi 1974] Tsuboi, A.; Yamasaki, Y.; Suzuki, Y. Two forms of glucoamylase from Mucor rouxianus I. Purification and crystallization (1974), Agric. Biol. Chem., 38, 543-550.
[Rey 2003a] Rey, M.W.; Brown, K.M.; Golightly, E.J.; Fuglsang, C.C.; Nielsen, B.R.; Hendriksen, H.V.; Butterworth, A.; Xu, F. Cloning, heterologous expression, and characterization of Thielavia terrestris glucoamylase (2003), Appl. Biochem. Biotechnol., 111, 153-166.
[Mohamed 2005] Mohamed, S.A.; Fahmy, A.S.; Mohamed, T.M. Carbohydrases in camel (Camelus dromedarius) pancreas. Purification and characterization of glucoamylase (2005), Comp. Biochem. Physiol. B, 140, 73-80.
[Tsao 2004] Tsao, C.; Hsu, Y.; Chao, L.; Jiang, S. Purification and characterization of three amylases from viscera of hard clam Meretrix lusoria (2004), Fish. Sci., 70, 174-182.
[Gill 2004] Gill, R.K.; Kaur, J. A thermostable glucoamylase from a thermophilic Bacillus sp.: characterization and thermostability (2004), J. Ind. Microbiol. Biotechnol., 31, 540-543.
[Wong 2005] Wong, D.W.; Batt, S.B.; Lee, C.C.; Wagschal, K.; Robertson, G.H. Characterization of active Lentinula edodes glucoamylase expressed and secreted by Saccharomyces cerevisiae (2005), Protein J., 24, 455-463.
[Wong 2007] Wong, D.W.; Robertson, G.H.; Lee, C.C.; Wagschal, K. Synergistic action of recombinant alpha-amylase and glucoamylase on the hydrolysis of starch granules (2007), Protein J., 26, 159-164.
[da Silva 2009] da Silva, T.M.; Maller, A.; Damasio, A.R.; Michelin, M.; Ward, R.J.; Hirata, I.Y.; Jorge, J.A.; Terenzi, H.F.; de Polizeli, M.L. Properties of a purified thermostable glucoamylase from Aspergillus niveus (2009), J. Ind. Microbiol. Biotechnol., 36, 1439-1446.
[Rey 2003b] Rey, M.W.; Brown, K.M.; Golightly, E.J.; Fuglsang, C.C.; Nielsen, B.R.; Hendriksen, H.V.; Butterworth, A.; Xu, F. Cloning, heterologous expression, and characterization of Thielavia terrestris glucoamylase (2003), Appl. Biochem. Biotechnol., 111, 153-166 .
[Shetty 2016] Shetty, P. Glucoamylase from the predacious fungus Arthrobotrys conoides a cationic enzyme with high debranching activity and raw starch digestibility (2016), Appl. Biochem. Microbiol., 52, 176-182 .
[Pasin 2017] Pasin, T.M.; Benassi, V.M.; Heinen, P.R.; Damasio, A.R.L.; Cereia, M.; Jorge, J.A.; Polizeli, M.L.T.M. Purification and functional properties of a novel glucoamylase activated by manganese and lead produced by Aspergillus japonicus (2017), Int. J. Biol. Macromol., 102, 779-788 .
[Xian 2018] Xian, L.; Feng, J.X. Purification and biochemical characterization of a novel mesophilic glucoamylase from Aspergillus tritici WZ99 (2018), Int. J. Biol. Macromol., 107, 1122-1130 .